Organism: Pseudomonas syringae pv. tomato (strain ATCC BAA-871 / DC3000)

Member: 8-amino-7-oxononanoate synthase, gene bioF (PSPTO_0495), UniProt Q88A97, EC 2.3.1.47
  6-carboxyhexanoyl-[ACP] + L-alanine + H(+) = (8S)-8-amino-7-oxononanoate + holo-[ACP] + CO2 [RHEA:42288]
  Cofactors: pyridoxal 5'-phosphate
  Evidence for the pathway: by sequence model

Sub-pathway: biotin from 7,8-diaminononanoate
Step 2 of 2: Biotin synthase, gene bioB (PSPTO_0494), UniProt Q88A98, EC 2.8.1.6
  (4R,5S)-dethiobiotin + (sulfur carrier)-SH + 2 reduced [2Fe-2S]-[ferredoxin] + 2 S-adenosyl-L-methionine = (sulfur carrier)-H + biotin + 2 5'-deoxyadenosine + 2 L-methionine + 2 oxidized [2Fe-2S]-[ferredoxin] [RHEA:22060]
  Cofactors: [4Fe-4S] cluster, [2Fe-2S] cluster
  Evidence for the pathway: by sequence model

Pathway: biotin biosynthesis (cofactor biosynthesis) in Pseudomonas syringae pv. tomato (strain ATCC BAA-871 / DC3000).
